Organism: Haemophilus influenzae (strain 86-028NP)

Sub-pathway: L-valine from pyruvate
Step 2 of 4: Ketol-acid reductoisomerase (NADP(+)), gene ilvC (NTHI0804), UniProt Q4QMN4, EC 1.1.1.86
  (2R)-2,3-dihydroxy-3-methylbutanoate + NADP(+) = (2S)-2-acetolactate + NADPH + H(+) [RHEA:22068]
  (2R,3R)-2,3-dihydroxy-3-methylpentanoate + NADP(+) = (S)-2-ethyl-2-hydroxy-3-oxobutanoate + NADPH + H(+) [RHEA:13493]
  Cofactors: Mg(2+)
  Function: Involved in the biosynthesis of branched-chain amino acids (BCAA). Catalyzes an alkyl-migration followed by a ketol-acid reduction of (S)-2-acetolactate (S2AL) to yield (R)-2,3-dihydroxy-isovalerate. In the isomerase reaction, S2AL is rearranged via a Mg-dependent methyl migration to produce 3-hydroxy-3-methyl-2-ketobutyrate (HMKB). In the reductase reaction, this 2-ketoacid undergoes a metal-dependent reduction by NADPH to yield (R)-2,3-dihydroxy-isovalerate.
  Evidence for the pathway: by sequence model
Step 3 of 4: Dihydroxy-acid dehydratase, gene ilvD (NTHI0895), UniProt Q4QMF8, EC 4.2.1.9
  (2R)-2,3-dihydroxy-3-methylbutanoate => 3-methyl-2-oxobutanoate + H2O [RHEA:24809]
  (2R,3R)-2,3-dihydroxy-3-methylpentanoate => (S)-3-methyl-2-oxopentanoate + H2O [RHEA:27694]
  Cofactors: [2Fe-2S] cluster, Mg(2+)
  Function: Functions in the biosynthesis of branched-chain amino acids. Catalyzes the dehydration of (2R,3R)-2,3-dihydroxy-3-methylpentanoate (2,3-dihydroxy-3-methylvalerate) into 2-oxo-3-methylpentanoate (2-oxo-3-methylvalerate) and of (2R)-2,3-dihydroxy-3-methylbutanoate (2,3-dihydroxyisovalerate) into 2-oxo-3-methylbutanoate (2-oxoisovalerate), the penultimate precursor to L-isoleucine and L-valine, respectively.
  Evidence for the pathway: by sequence model

Pathway: L-valine biosynthesis (amino-acid biosynthesis) in Haemophilus influenzae (strain 86-028NP).
